Organism: Homo sapiens
Source: HTRIdb
Content: experimentally verified transcription factor binding to human genes, grouped by technique and paper

Chromatin Immunoprecipitation, PMID 19279407 (1):
- GPRC5A (G protein-coupled receptor class C group 5 member A)

Electrophoretic Mobility Shift Assay, PMID 11500512 (1):
- ABCG1 (ATP binding cassette subfamily G member 1)

Electrophoretic Mobility Shift Assay, PMID 12551936 (1):
- LRP1 (LDL receptor related protein 1)

Transcription factor: RXRB (retinoid X receptor beta)
